4-Oxocyclohex-2,5-dienecarboxylate
KEGG compound C22920
Also called: 4-Oxocyclohexa-2,5-diene-1-carboxylic acid

Properties
Formula: C7H6O3
Exact mass: 138.0317
Mol weight: 138.12

Reactions
4-Oxocyclohex-2-ene-1-carboxylate <=> 4-Oxocyclohex-2,5-dienecarboxylate (R13325)
4-Oxocyclohex-2,5-dienecarboxylate <=> 4-Hydroxybenzoate (R13326)

Pathways
Benzoate degradation (map00362)
Microbial metabolism in diverse environments (map01120)

Cross-references
PubChem: 497620271
